Regulation of macrophage recruitment during eye morphogenesis enabled by mfrp Drer
GO-CAM causal activity model. Organism: Danio rerio.

Activities:
1. activity of mfrp [mutant phenotype: PMID 34913948]
   is causally upstream of or within regulation of macrophage migration [mutant phenotype: PMID 34913948]
2. activity of mfrp [mutant phenotype: PMID 34913948]
   is causally upstream of or within eye morphogenesis [mutant phenotype: PMID 34913948]

Gene products: mfrp